Automatic matches of the figure's words to Homo sapiens gene names (unchecked): SMAD4, SMAD3, NLK, SKP2, MDM2, SET, BNIP3, ATG12, INS, INSR, PTEN, SIRT1, ATM, STAT3, EGFR, BAS, CDK2, KLF2

Caption: Changes in metabolites in PI3K/AKT/FOXO signaling pathway after TeA, PAT alone, and combined exposure. Red dot represents the metabolite that was detected. Red circles represent the genes that were selected to be verified
Paper: Metabolome and Its Mechanism Profiling in the Synergistic Toxic Effects Induced by Co-Exposure of Tenuazonic Acid and Patulin in Caco-2 Cells. Yuxian Qin, et al. Toxins (Basel). 2024 Jul;16(7). PMC11281550, F6
Pathway figure: Changes in metabolites in PI3K/AKT/FOXO signaling pathway after TeA, PAT alone, and combined exposure
